RHEA:54324: 2,3-bis-O-geranylgeranyl-sn-glycero-phospholipid reductase

Enzyme classification: EC 1.3.7.11, 2,3-bis-O-geranylgeranyl-sn-glycero-phospholipid reductase
Equation: a 2,3-bis-O-phytanyl-sn-glycerol 1-phospholipid + 8 oxidized 2[4Fe-4S]-[ferredoxin] = a 2,3-bis-O-(geranylgeranyl)-sn-glycerol 1-phospholipid + 8 reduced 2[4Fe-4S]-[ferredoxin] + 16 H(+)
Left side:
- a 2,3-bis-O-phytanyl-sn-glycerol 1-phospholipid [2,3-bis-O-phytanyl-sn-glycerol 1-phospholipid anion]: CHEBI:138139; formula C43H87O6PR, charge -1; SMILES *OP(=O)([O-])OC[C@H](COCC[C@H](C)CCC[C@H](C)CCC[C@H](C)CCCC(C)C)OCC[C@H](C)CCC[C@H](C)CCC[C@H](C)CCCC(C)C
- 8 x oxidized 2[4Fe-4S]-[ferredoxin]: GENERIC:10004; reactive part [4Fe-4S](2+) cluster (CHEBI:33722, position 1); reactive part [4Fe-4S](2+) cluster (CHEBI:33722, position 2)
Right side:
- a 2,3-bis-O-(geranylgeranyl)-sn-glycerol 1-phospholipid [2,3-bis-O-(geranylgeranyl)-sn-glycerol 1-phospholipid anion]: CHEBI:138140; formula C43H71O6PR, charge -1; SMILES *OP(=O)([O-])OC[C@H](COC/C=C(\C)CC/C=C(\C)CC/C=C(\C)CCC=C(C)C)OC/C=C(\C)CC/C=C(\C)CC/C=C(\C)CCC=C(C)C
- 8 x reduced 2[4Fe-4S]-[ferredoxin]: GENERIC:10002; reactive part [4Fe-4S](1+) cluster (CHEBI:33723, position 1); reactive part [4Fe-4S](1+) cluster (CHEBI:33723, position 2)
- 16 x H(+) [hydron]: CHEBI:15378; formula H, charge 1; SMILES [H+]
Reaction SMILES (left to right): *OP(=O)([O-])OC[C@H](COCC[C@H](C)CCC[C@H](C)CCC[C@H](C)CCCC(C)C)OCC[C@H](C)CCC[C@H](C)CCC[C@H](C)CCCC(C)C.[SH]12[Fe]3[SH]4[Fe]1[SH]1[Fe+]2[SH]3[Fe+]41.[SH]12[Fe]3[SH]4[Fe]1[SH]1[Fe+]2[SH]3[Fe+]41.[SH]12[Fe]3[SH]4[Fe]1[SH]1[Fe+]2[SH]3[Fe+]41.[SH]12[Fe]3[SH]4[Fe]1[SH]1[Fe+]2[SH]3[Fe+]41.[SH]12[Fe]3[SH]4[Fe]1[SH]1[Fe+]2[SH]3[Fe+]41.[SH]12[Fe]3[SH]4[Fe]1[SH]1[Fe+]2[SH]3[Fe+]41.[SH]12[Fe]3[SH]4[Fe]1[SH]1[Fe+]2[SH]3[Fe+]41.[SH]12[Fe]3[SH]4[Fe]1[SH]1[Fe+]2[SH]3[Fe+]41.[SH]12[Fe]3[SH]4[Fe]1[SH]1[Fe+]2[SH]3[Fe+]41.[SH]12[Fe]3[SH]4[Fe]1[SH]1[Fe+]2[SH]3[Fe+]41.[SH]12[Fe]3[SH]4[Fe]1[SH]1[Fe+]2[SH]3[Fe+]41.[SH]12[Fe]3[SH]4[Fe]1[SH]1[Fe+]2[SH]3[Fe+]41.[SH]12[Fe]3[SH]4[Fe]1[SH]1[Fe+]2[SH]3[Fe+]41.[SH]12[Fe]3[SH]4[Fe]1[SH]1[Fe+]2[SH]3[Fe+]41.[SH]12[Fe]3[SH]4[Fe]1[SH]1[Fe+]2[SH]3[Fe+]41.[SH]12[Fe]3[SH]4[Fe]1[SH]1[Fe+]2[SH]3[Fe+]41>>*OP(=O)([O-])OC[C@H](COC/C=C(\C)CC/C=C(\C)CC/C=C(\C)CCC=C(C)C)OC/C=C(\C)CC/C=C(\C)CC/C=C(\C)CCC=C(C)C.[SH]12[Fe]3[SH]4[Fe]1[SH]1[Fe]2[SH]3[Fe+]41.[SH]12[Fe]3[SH]4[Fe]1[SH]1[Fe]2[SH]3[Fe+]41.[SH]12[Fe]3[SH]4[Fe]1[SH]1[Fe]2[SH]3[Fe+]41.[SH]12[Fe]3[SH]4[Fe]1[SH]1[Fe]2[SH]3[Fe+]41.[SH]12[Fe]3[SH]4[Fe]1[SH]1[Fe]2[SH]3[Fe+]41.[SH]12[Fe]3[SH]4[Fe]1[SH]1[Fe]2[SH]3[Fe+]41.[SH]12[Fe]3[SH]4[Fe]1[SH]1[Fe]2[SH]3[Fe+]41.[SH]12[Fe]3[SH]4[Fe]1[SH]1[Fe]2[SH]3[Fe+]41.[SH]12[Fe]3[SH]4[Fe]1[SH]1[Fe]2[SH]3[Fe+]41.[SH]12[Fe]3[SH]4[Fe]1[SH]1[Fe]2[SH]3[Fe+]41.[SH]12[Fe]3[SH]4[Fe]1[SH]1[Fe]2[SH]3[Fe+]41.[SH]12[Fe]3[SH]4[Fe]1[SH]1[Fe]2[SH]3[Fe+]41.[SH]12[Fe]3[SH]4[Fe]1[SH]1[Fe]2[SH]3[Fe+]41.[SH]12[Fe]3[SH]4[Fe]1[SH]1[Fe]2[SH]3[Fe+]41.[SH]12[Fe]3[SH]4[Fe]1[SH]1[Fe]2[SH]3[Fe+]41.[SH]12[Fe]3[SH]4[Fe]1[SH]1[Fe]2[SH]3[Fe+]41.[H+].[H+].[H+].[H+].[H+].[H+].[H+].[H+].[H+].[H+].[H+].[H+].[H+].[H+].[H+].[H+]
Status: approved, chemically balanced.
Cross-references: MetaCyc RXN-16519
Specific form of: a 2,3-bis-O-phytanyl-sn-glycerol 1-phospholipid + 8 A = a 2,3-bis-O-(geranylgeranyl)-sn-glycerol 1-phospholipid + 8 AH2 (RHEA:64376)
General form of 1 reaction(s):
- 2,3-bis-O-(phytanyl)-sn-glycerol 1-phosphate + 8 oxidized 2[4Fe-4S]-[ferredoxin] = 2,3-bis-O-(geranylgeranyl)-sn-glycerol 1-phosphate + 8 reduced 2[4Fe-4S]-[ferredoxin] + 16 H(+) (RHEA:36159)

Enzymes curated in Swiss-Prot (12 proteins, 11 organisms):
- Methanosarcina acetivorans (strain ATCC 35395 / DSM 2834 / JCM 12185 / C2A): MA_1484, Digeranylgeranylglycerophospholipid reductase (Q8TQQ6; physiological direction right-to-left; experimental; PMID:24214941)
- Methanocella arvoryzae (strain DSM 22066 / NBRC 105507 / MRE50): UNCMA_10520, Digeranylgeranylglycerophospholipid reductase (Q0W349; physiological direction right-to-left; by sequence model)
- Methanococcoides burtonii (strain DSM 6242 / NBRC 107633 / OCM 468 / ACE-M): Mbur_1308, Digeranylgeranylglycerophospholipid reductase 2 (Q12WF0; physiological direction right-to-left; by sequence model); Mbur_0369, Digeranylgeranylglycerophospholipid reductase 1 (Q12YW2; physiological direction right-to-left; by sequence model)
- Methanocorpusculum labreanum (strain ATCC 43576 / DSM 4855 / Z): Mlab_0431, Digeranylgeranylglycerophospholipid reductase (A2SQK1; physiological direction right-to-left; by sequence model)
- Methanoculleus marisnigri (strain ATCC 35101 / DSM 1498 / JR1): Memar_0506, Digeranylgeranylglycerophospholipid reductase (A3CST9; physiological direction right-to-left; by sequence model)
- Methanoregula boonei (strain DSM 21154 / JCM 14090 / 6A8): Mboo_1945, Digeranylgeranylglycerophospholipid reductase (A7I9P9; physiological direction right-to-left; by sequence model)
- Methanosarcina barkeri (strain Fusaro / DSM 804): Mbar_A3422, Digeranylgeranylglycerophospholipid reductase (Q465Z7; physiological direction right-to-left; by sequence model)
- Methanosarcina mazei (strain ATCC BAA-159 / DSM 3647 / Goe1 / Go1 / JCM 11833 / OCM 88) (Methanosarcina frisia): MM_2499, Digeranylgeranylglycerophospholipid reductase (Q8PU50; physiological direction right-to-left; by sequence model)
- Methanosphaerula palustris (strain ATCC BAA-1556 / DSM 19958 / E1-9c): Mpal_0962, Digeranylgeranylglycerophospholipid reductase (B8GGQ9; physiological direction right-to-left; by sequence model)
- Methanospirillum hungatei JF-1 (strain ATCC 27890 / DSM 864 / NBRC 100397 / JF-1): Mhun_1123, Digeranylgeranylglycerophospholipid reductase (Q2FUA4; physiological direction right-to-left; by sequence model)
- Methanothrix thermoacetophila (strain DSM 6194 / JCM 14653 / NBRC 101360 / PT) (Methanosaeta thermophila): Mthe_0044, Digeranylgeranylglycerophospholipid reductase (A0B573; physiological direction right-to-left; by sequence model)

Literature: PMID:17288560, PMID:18375567, PMID:24214941
